Causal activity model. Organism: Homo sapiens, Influenza A virus (A/Puerto Rico/8/1934(H1N1)).

1. molecular function inhibitor activity, enabled by M [direct assay: PMID 41747053]
   input: STING1 [PMID 41747053]
   part of: symbiont-mediated suppression of host NF-kappaB cascade [PMID 41747053]
   directly negatively regulates (-) step 2 (STING1 signaling adaptor activity) [direct assay: PMID 41747053]

2. signaling adaptor activity, enabled by STING1 [direct assay: PMID 40973797, PMID 41747053]
   input: TRAF6 [PMID 40973797, PMID 41747053]
   occurs in: endolysosome membrane [PMID 40973797]
   part of: positive regulation of canonical NF-kappaB signal transduction (part of antiviral innate immune response) [PMID 40973797, PMID 41747053]
   directly positively regulates (+) step 3 (TRAF6 ubiquitin-ubiquitin ligase activity) [direct assay: PMID 40973797, PMID 41747053]

3. ubiquitin-ubiquitin ligase activity, enabled by TRAF6 [direct assay: PMID 27746020]
   part of: protein K63-linked ubiquitination (part of protein branched polyubiquitination (part of positive regulation of canonical NF-kappaB signal transduction)) [PMID 27746020]
   provides input for step 4 (HUWE1 ubiquitin protein ligase activity) [direct assay: PMID 27746020]

4. ubiquitin protein ligase activity, enabled by HUWE1 [direct assay: PMID 27746020]
   part of: protein K48-linked ubiquitination (part of protein branched polyubiquitination (part of positive regulation of canonical NF-kappaB signal transduction)) [PMID 27746020]
   provides input for step 5 (TAB2 K63-linked polyubiquitin modification-dependent protein binding) [direct assay: PMID 27746020]

5. K63-linked polyubiquitin modification-dependent protein binding, enabled by TAB2 [direct assay: PMID 15327770]
   part of: positive regulation of canonical NF-kappaB signal transduction (part of defense response to bacterium) [PMID 15327770]
   directly positively regulates (+) step 6 (MAP3K7 protein serine/threonine kinase activity) [direct assay: PMID 15327770]

6. protein serine/threonine kinase activity, enabled by MAP3K7 [direct assay: PMID 11460167]
   input: IKBKB [PMID 11460167]
   part of: positive regulation of canonical NF-kappaB signal transduction (part of defense response to bacterium) [PMID 11460167]
   directly positively regulates (+) step 7 (IKBKB IkappaB kinase activity) [direct assay: PMID 11460167]

7. IkappaB kinase activity, enabled by IKBKB [direct assay: PMID 9346484]
   input: NFKBIA [PMID 9346484]
   occurs in: cytoplasm [PMID 9804806]
   part of: positive regulation of canonical NF-kappaB signal transduction [PMID 9346484]
   indirectly negatively regulates (-) step 8 (NFKBIA protein sequestering activity) [direct assay: PMID 9346484]

8. protein sequestering activity, enabled by NFKBIA [direct assay: PMID 1493333]
   input: RELA [PMID 1493333]; NFKB1 [PMID 1493333]
   occurs in: cytoplasm [PMID 1493333]
   part of: negative regulation of canonical NF-kappaB signal transduction [PMID 25038658]
   directly negatively regulates (-) step 11 (NFKB1 DNA-binding transcription factor activity) [direct assay: PMID 1493333]; step 9 (RELA DNA-binding transcription factor activity) [direct assay: PMID 1493333]

9. DNA-binding transcription factor activity, enabled by RELA [direct assay: PMID 12048232]
   input: PPP1R15A [PMID 41747053]
   occurs in: chromatin [PMID 8413223]
   part of: canonical NF-kappaB signal transduction [PMID 1406630]
   indirectly positively regulates (+) step 10 (PPP1R15A RNA polymerase inhibitor activity) [direct assay: PMID 12048232]

10. RNA polymerase inhibitor activity, enabled by PPP1R15A [direct assay: PMID 41747053]
   input: PB1 [PMID 41747053]
   part of: host-mediated suppression of viral genome replication [PMID 41747053]

11. DNA-binding transcription factor activity, enabled by NFKB1 [direct assay: PMID 17426251]
   occurs in: chromatin [PMID 8413223]
   part of: canonical NF-kappaB signal transduction [PMID 34721373]

Gene products: HUWE1, IKBKB, M, MAP3K7, NFKB1, NFKBIA, PB1, PPP1R15A, RELA, STING1, TAB2, TRAF6

Model: Influenza virus M protein inhibits STING1 ability to activate NF-kappa-B signaling (Influenza virus and Human).